Pathway: flavonoid biosynthesis
Organism: Arabis alpina (Alpine rock-cress)

Class: Secondary metabolite biosynthesis

Member: Chalcone synthase, gene CHS, UniProt Q9SEP4, EC 2.3.1.74
  (E)-4-coumaroyl-CoA + 3 malonyl-CoA + 3 H(+) = 2',4,4',6'-tetrahydroxychalcone + 3 CO2 + 4 CoA [RHEA:11128]
  Function: The primary product of this enzyme is 4,2',4',6'-tetrahydroxychalcone (also termed naringenin-chalcone or chalcone) which can under specific conditions spontaneously isomerize into naringenin.
